Alanine, aspartate and glutamate metabolism

Organism: Saccharomyces cerevisiae S288C
Source: YMDB

Proteins
Putative glucosamine--fructose-6-phosphate aminotransferase [isomerizing] (YMR084W, A2P2R3); Glucosamine--fructose-6-phosphate aminotransferase [isomerizing] (GFA1, YKL104C, P14742); Carbamoyl-phosphate synthase arginine-specific small chain (CPA1, YOR303W, P07258); Protein URA1 (URA2, YJL130C, P07259); Carbamoyl-phosphate synthase arginine-specific large chain (CPA2, YJR109C, P03965); Glutamine synthetase (GLN1, YPR035W, P32288); Asparagine synthetase [glutamine-hydrolyzing] 1 (ASN1, YPR145W, P49089); Glutamate synthase [NADH] (GLT1, YDL171C, Q12680); Asparagine synthetase [glutamine-hydrolyzing] 2 (ASN2, YGR124W, P49090); Amidophosphoribosyltransferase (ADE4, YMR300C, P04046); Adenylosuccinate synthetase (ADE12, YNL220W, P80210); Adenylosuccinate lyase (ADE13, YLR359W, Q05911); Alanine--glyoxylate aminotransferase 1 (AGX1, YFL030W, P43567); Argininosuccinate synthase (ARG1, YOL058W, P22768); Argininosuccinate lyase (ARG4, YHR018C, P04076); NAD-specific glutamate dehydrogenase (GDH2, YDL215C, P33327); L-asparaginase 2 (ASP3-1, YLR155C, P11163); NADP-specific glutamate dehydrogenase 2 (GDH3, YAL062W, P39708); L-asparaginase 1 (ASP1, YDR321W, P38986); NADP-specific glutamate dehydrogenase 1 (GDH1, YOR375C, P07262); Delta-1-pyrroline-5-carboxylate dehydrogenase, mitochondrial (PUT2, YHR037W, P07275); Aspartate aminotransferase, mitochondrial (AAT1, YKL106W, Q01802); Aspartate aminotransferase, cytoplasmic (AAT2, YLR027C, P23542); Probable alanine aminotransferase (ALT2, YDR111C, P52892); 4-aminobutyrate aminotransferase (UGA1, YGR019W, P17649); Probable alanine aminotransferase, mitochondrial (ALT1, YLR089C, P52893); Succinate-semialdehyde dehydrogenase [NADP+] (UGA2, YBR006W, P38067); Glutamate decarboxylase (GAD1, YMR250W, Q04792)

Metabolites
L-Glutamine; Adenylsuccinic acid; Ureidosuccinic acid; Glucosamine 6-phosphate; Argininosuccinic acid; 5-Phosphoribosylamine; Carbamoylphosphate; Ammonia; Fumaric acid; Oxoglutaric acid; L-Alanine; Pyruvic acid; L-Asparagine; Oxalacetic acid; Succinic acid semialdehyde; 1-Pyrroline-5-carboxylic acid; L-Glutamic acid; gamma-Aminobutyric acid; Succinic acid; 1-Pyrroline-5-carboxylate; (N(omega)-L-arginino)succinic acid; N6-(1,2-Dicarboxyethyl)-AMP; 2-oxoglutaramic acid; L-Aspartic acid; succinate semialdehyde; N-Carbamoyl-L-aspartate; fumarate(2-); pyruvate

Reactions of these enzymes among the pathway's metabolites
1. Adenylsuccinic acid <=> Adenosine monophosphate + Fumaric acid; enzyme: Adenylosuccinate lyase (ADE13)
2. L-Aspartic acid => N-Carbamoyl-L-aspartate; enzyme: Protein URA1 (URA2)
3. Carbamoylphosphate + L-Aspartic acid => phosphate + hydron + N-Carbamoyl-L-aspartate; enzyme: Protein URA1 (URA2)
4. L-Aspartic acid + Carbamoylphosphate => Ureidosuccinic acid + phosphate + hydron; enzyme: Protein URA1 (URA2)
5. Ammonia + L-Glutamic acid + Adenosine triphosphate => L-Glutamine + ADP + phosphate; enzyme: Glutamine synthetase (GLN1)
6. L-Aspartic acid + water + Adenosine triphosphate + L-Glutamine => L-Asparagine + hydron + Adenosine monophosphate + L-Glutamic acid + Pyrophosphate; enzyme: Asparagine synthetase [glutamine-hydrolyzing] 1 (ASN1), Asparagine synthetase [glutamine-hydrolyzing] 2 (ASN2)
7. L-Glutamic acid + hydron => Carbon dioxide + gamma-Aminobutyric acid; enzyme: Glutamate decarboxylase (GAD1)
8. Oxoglutaric acid + gamma-Aminobutyric acid => L-Glutamic acid + Succinic acid semialdehyde; enzyme: 4-aminobutyrate aminotransferase (UGA1)
9. L-Glutamic acid + Oxalacetic acid => L-Aspartic acid + Oxoglutaric acid; enzyme: Aspartate aminotransferase, mitochondrial (AAT1)
10. L-Aspartic acid + Oxoglutaric acid => Oxalacetic acid + L-Glutamic acid; enzyme: Aspartate aminotransferase, mitochondrial (AAT1), Aspartate aminotransferase, cytoplasmic (AAT2)
11. L-Alanine + Oxoglutaric acid <=> Pyruvic acid + L-Glutamic acid; enzyme: Probable alanine aminotransferase, mitochondrial (ALT1)